A compound

Properties
- Formula: C7H13NO3S
- Exact mass: 191.0616
- Mol weight: 191.25

This compound is N-Acetylmethionine.
KEGG compound C02712
Also called: N-Acetyl-L-methionine

Cross-references
- CAS: 65-82-7
- PubChem: 5675
- ChEBI: 21557
- PDB-CCD: AME[PDBj]
- J-GLOBAL: J4.840B
